Organism: Campylobacter fetus subsp. fetus (strain 82-40)

Member: GTP 3',8-cyclase, gene moaA (CFF8240_0221), UniProt A0RMJ2, EC 4.1.99.22
  GTP + AH2 + S-adenosyl-L-methionine = (8S)-3',8-cyclo-7,8-dihydroguanosine 5'-triphosphate + 5'-deoxyadenosine + L-methionine + A + H(+) [RHEA:49576]
  Cofactors: [4Fe-4S] cluster
  Evidence for the pathway: by sequence model

Pathway: molybdopterin biosynthesis (cofactor biosynthesis) in Campylobacter fetus subsp. fetus (strain 82-40).
